N-benzylpiperazine
Rattus norvegicus, Comparative Toxicogenomics Database, MeSH C461488

N-benzylpiperazine results in increased expression of mRNA:
- Acat2, Acsl3, B4galt1, Cables1, Csrp3, Cyp51, Dpysl2, Eepd1, Fads1, Fasn, Fdft1, Fdps, Flcn, Gpnmb, Hmgcr, Hmgcs1, Idi1, Il1r2, Insig1, Mcm6, Msmo1, Ndrg1, Nrg1, Pcsk9, Pdp2, Pea15, Rab30, Rab32, Rhoq, Rnf145, Rragd, Slc38a7, Slc39a10, Slc6a6, Sptlc2, Sqle, Srebf1, Stard4, Stk10, Stx3, Tecpr1, Trim59, Wfdc2 (PMID 26821219)

N-benzylpiperazine results in decreased expression of mRNA:
- Aass, Acsm5, Bbox1, Bhmt, Bhmt2, Cyp2a1, Cyp2e1, Cyp4a1, Cyp4a3, Cyp4f4, Cyp8b1, Dpyd, Ehhadh, Fbp1, Ftcd, G6pc1, Gstt3, Gys2, Hao2, Hmgcs2, Kynu, Mdh1, Nr1i3, Slc10a1, SLCO1A2, Sult2a6, Tm4sf4, Ttc36, Urad, Usp2 (PMID 26821219)

Effects on cell and tissue processes:
- N-benzylpiperazine results in decreased ATP biosynthetic process, in Heart, Cell Line (PMID 24968061)
- N-benzylpiperazine results in decreased cell population proliferation, in Heart, Cell Line (PMID 24968061)
- N-benzylpiperazine results in increased glutathione biosynthetic process, in Hepatocytes, Cells, Cultured (PMID 26821219)
- N-benzylpiperazine affects regulation of cytosolic calcium ion concentration, in Heart, Cell Line (PMID 24968061)
- N-benzylpiperazine affects regulation of mitochondrial membrane potential, in Heart, Cell Line (PMID 24968061)
